# PHEX
Organism: Homo sapiens
Identifier: P78562
Protein name: Phosphate-regulating neutral endopeptidase PHEX

Regulation collected from pathway and interaction resources:
- DMP1 (Dentin matrix acidic phosphoprotein 1) acts on PHEX [CellTalkDB; PMID 22339660]
- FGF23 (Fibroblast growth factor 23) inhibits PHEX [CellTalkDB, Cellinker, EMBRACE, Fantom5, HPRD, Ramilowski2015, STRING, Wang, iTALK; PMID 11409890]
- MEPE (Matrix extracellular phosphoglycoprotein) acts on PHEX [CellTalkDB, Cellinker, Fantom5, Ramilowski2015, STRING, connectomeDB2020, iTALK; PMID 15664000]
- VDR (Vitamin D3 receptor) induces transcription of PHEX [ExTRI, GEREDB, NTNU.Curated; PMID 15337762, 20227497]
- AR (Androgen receptor) regulates transcription of PHEX [HTRIdb; PMID 20610535]
- CTNNB1 (Catenin beta-1) induces transcription of PHEX [TFactS; PMID 19213727]
- FOSB+JUN complex induces transcription of PHEX [ExTRI, NTNU.Curated; PMID 20817730]
- FOSB+JUNB complex induces transcription of PHEX [ExTRI, NTNU.Curated; PMID 20817730]
- FOSB+JUND complex induces transcription of PHEX [ExTRI, NTNU.Curated; PMID 20817730]
- FOSL1+JUN complex induces transcription of PHEX [ExTRI, NTNU.Curated; PMID 20817730]
- FOSL1+JUNB complex induces transcription of PHEX [ExTRI, NTNU.Curated; PMID 20817730]
- FOSL1+JUND complex induces transcription of PHEX [ExTRI, NTNU.Curated; PMID 20817730]
- FOSL2+JUN complex induces transcription of PHEX [ExTRI, NTNU.Curated; PMID 20817730]
- FOSL2+JUNB complex induces transcription of PHEX [ExTRI, NTNU.Curated; PMID 20817730]
- FOSL2+JUND complex induces transcription of PHEX [ExTRI, NTNU.Curated; PMID 20817730]
- FOS+JUN complex induces transcription of PHEX [ExTRI, NTNU.Curated; PMID 20817730]
- FOS+JUNB complex induces transcription of PHEX [ExTRI, NTNU.Curated; PMID 20817730]
- FOS+JUND complex induces transcription of PHEX [ExTRI, NTNU.Curated; PMID 20817730]
- JUN complex induces transcription of PHEX [ExTRI, NTNU.Curated; PMID 20817730]
- JUN (Transcription factor Jun) induces transcription of PHEX [NTNU.Curated; PMID 20817730]
- JUNB complex induces transcription of PHEX [ExTRI, NTNU.Curated; PMID 20817730]
- JUNB+JUND complex induces transcription of PHEX [ExTRI, NTNU.Curated; PMID 20817730]
- JUND complex induces transcription of PHEX [ExTRI, NTNU.Curated; PMID 20817730]
- JUN+JUNB complex induces transcription of PHEX [ExTRI, NTNU.Curated; PMID 20817730]
- JUN+JUND complex induces transcription of PHEX [ExTRI, NTNU.Curated; PMID 20817730]
- NFIL3 (Nuclear factor interleukin-3-regulated protein) represses transcription of PHEX [ExTRI, NTNU.Curated; PMID 21826652]
- RELA (Transcription factor p65) induces transcription of PHEX [ExTRI, NTNU.Curated; PMID 20817730]

Intercellular roles and location: adhesion, cell surface, cell surface enzyme, cell surface peptidase, intracellular, matrix adhesion, plasma membrane, transmembrane, transmembrane predicted